Rv0891c regulon
Mycobacterium tuberculosis H37Rv, Abasy Atlas

Regulator gene: hypothetical protein

Targets (2):
- rpsM, 30S ribosomal protein S13: weak evidence
- rpmJ, 50S ribosomal protein L36: weak evidence
